Pathway figure: Cellular carbohydrate and glutamine metabolism showing the pathways in which wild-type IDH1 and IDH2 are functional
Paper: Study protocol of a phase IB/II clinical trial of metformin and chloroquine in patients with IDH1-mutated or IDH2-mutated solid tumours. Remco J Molenaar, et al. BMJ Open. 2017;7(6):e014961. PMC5541450, F1

Caption: Cellular carbohydrate and glutamine metabolism showing the pathways in which wild-type IDH1 and IDH2 are functional. Isocitrate dehydrogenase 1, 2 and 3 (IDH1/2/3) catalyse the conversion of isocitrate to α-ketoglutarate (αKG) in the cytoplasm and mitochondria, respectively, where IDH1 and IDH2 are NADPH producing and IDH3 is NADH producing. This reaction occurs in tricarboxylic acid (TCA) cycle(-like) metabolism and is fed by glucose influx and/or glutamine influx. The conversion of glutamine into αKG occurs in the glutaminolysis pathway and the last step is catalysed by glutamate dehydrogenase (GDH), which is inhibited by chloroquine and metformin. The TCA cycle produces NADH, which is used in the electron transport chain (ETC) and oxidative phosphorylation to generate ATP. Complex I of the ETC is inhibited by metformin. Wild-type IDH1/2 (IDH1/2WT) differs from mutant IDH1/2 (IDH1/2MUT) because the latter enzyme converts αKG into a novel oncometabolite, D-2-hydroxyglutarate (D-2HG). CoA, coenzyme A; NADPH, nicotinamide adenine dinucleotide phosphate.
